Reaction: H(+) (MNXM1) + 2,3-dihydroxybenzoate (MNXM455) + O2 (MNXM735438) = 3-Carboxy-2-hydroxymuconate semialdehyde (MNXM734552)
Mass and charge balanced.
Compounds:
- H(+) (MNXM1; mnx:PROTON), H, charge 1, SMILES [H+]
- 2,3-dihydroxybenzoate (MNXM455; chebi:36654), C7H5O4, charge -1, SMILES O=C([O-])C1=C(O)C(O)=CC=C1
- O2 (MNXM735438; chebi:15379), O2, charge 0, SMILES O=O
- 3-Carboxy-2-hydroxymuconate semialdehyde (MNXM734552; keggC:C04480), C7H6O6, charge 0, SMILES O=C/C=C\C(C(=O)O)=C(\O)C(=O)O

The same reaction in each source database:
- KEGG: 2,3-Dihydroxybenzoate + Oxygen <=> 3-Carboxy-2-hydroxymuconate semialdehyde

Names: 2,3-dihydroxybenzoate:oxygen 3,4-oxidoreductase (decyclizing); 2,3-dihydroxybenzoate 3,4-dioxygenase
EC numbers: 1.13.11.14 (2,3-dihydroxybenzoate 3,4-dioxygenase)
Source identifiers: KEGG R01507
MetaNetX MNXR147355
